Reaction: a 5-methyltetrahydrofolate + a [Co(I) methoxylated-aromatic-compound-specific corrinoid protein] = a tetrahydrofolate + a [methyl-Co(III) methoxylated-aromatic-compound-specific corrinoid protein]
Not balanced or not checked.
Compounds:
- a 5-methyltetrahydrofolate (MNXM1101162; metacycM:5-METHYL-THF-GLU-N), C20H23N7O5*, charge -1, SMILES [*]C(=O)CC[C@H](NC(=O)C1=CC=C(NC[C@H]2CNC3=C(C(=O)NC(N)=N3)N2C)C=C1)C(=O)[O-]
- a [Co(I) methoxylated-aromatic-compound-specific corrinoid protein] (MNXM1562799; metacycM:Co1-MtoC-Proteins), C54H79CoN14O9*2, charge 0, SMILES [*]N[C@@H](CC1=CNC=[N+]1[Co-4]123N4C5=C(C)C6=[N+]1C(=CC1=[N+]2C(=C(C)C2=[N+]3[C@@](C)([C@H]4[C@H](CC(N)=O)[C@@]5(C)CCC(=O)NC[C@@H](C)O)[C@@](C)(CC(N)=O)[C@@H]2CCC(N)=O)[C@@](C)(CC(N)=O)[C@@H]1CCC(N)=O)C(C)(C)[C@@H]6CCC(N)=O)C([*])=O
- a tetrahydrofolate (MNXM13027; metacycM:THF-GLU-N), C19H21N7O5*, charge -1, SMILES [*]C(=O)CC[C@H](NC(=O)C1=CC=C(NC[C@H]2CNC3=C(N2)C(=O)NC(N)=N3)C=C1)C(=O)[O-]
- a [methyl-Co(III) methoxylated-aromatic-compound-specific corrinoid protein] (MNXM1561000; metacycM:Methyl-MtoC-Proteins), C55H82CoN14O9*2, charge 1, SMILES [*]N[C@@H](CC1=CNC=[N+]1[Co-3]123(C)N4C5=C(C)C6=[N+]1C(=CC1=[N+]2C(=C(C)C2=[N+]3[C@@](C)([C@H]4[C@H](CC(N)=O)[C@@]5(C)CCC(=O)NC[C@@H](C)O)[C@@](C)(CC(N)=O)[C@@H]2CCC(N)=O)[C@@](C)(CC(N)=O)[C@@H]1CCC(N)=O)C(C)(C)[C@@H]6CCC(N)=O)C([*])=O

The same reaction in each source database:
- MetaCyc: a [methyl-Co(III) methoxylated-aromatic-compound-specific corrinoid protein] + a tetrahydrofolate <=> a [Co(I) methoxylated-aromatic-compound-specific corrinoid protein] + a 5-methyltetrahydrofolate + H+

Names: [methyl-Co(III) methoxylated-aromatic-compound-specific corrinoid protein]--tetrahydrofolate methyltransferase
EC numbers: 2.1.1.385 ([methyl-Co(III) methoxylated-aromatic-compound-specific corrinoid protein]--tetrahydrofolate methyltransferase)
Source identifiers: MetaCyc RXN-22570
MetaNetX MNXR199394
